beta-D-glucosylsphingosine(1+) (Homo sapiens): relations recorded in HumanCyc
Pathway Commons derived these pairs by rule from the database's reactions. Any PMIDs belong to those reactions, and may not test the pair.

beta-D-glucosylsphingosine(1+) is produced from beta-D-glucosyl-N-acylsphingosine.